Organism: Tropheryma whipplei str. Twist
EC: 2.7.7.60, 4.6.1.12
Specific function: Bifunctional enzyme that catalyzes the formation of 4-diphosphocytidyl-2-C-methyl-D-erythritol from CTP and 2-C-methyl-D-erythritol 4-phosphate (MEP) (IspD), and catalyzes the conversion of 4-diphosphocytidyl-2-C-methyl-D-erythritol 2-phosphate (CDP-ME2P) to 2-C-methyl-D-erythritol 2,4-cyclodiphosphate (ME-CPP) with a corresponding release of cytidine 5-monophosphate (CMP) (IspF).
Domains: IspD (PF01128), YgbB (PF02542)

Associated metabolites:
2-C-Methyl-D-erythritol

Pathways:
Biosynthesis of secondary metabolites (map01110); isopentenyl diphosphate biosynthesis via DXP pathway; Terpenoid backbone biosynthesis (map00900)

Gene Ontology:
Biological process: terpenoid biosynthetic process; isopentenyl diphosphate biosynthetic process, methylerythritol 4-phosphate pathway
Molecular function: metal ion binding; 2-C-methyl-D-erythritol 4-phosphate cytidylyltransferase activity; 2-C-methyl-D-erythritol 2,4-cyclodiphosphate synthase activity

References:
PMID 12902375

Protein: Bifunctional enzyme IspD/IspF (gene ISPDF, UniProt Q83MX3, HMDBP12248)